Slc9a4 (MGI:MGI:105074)
GO-CAM causal activity model. Organism: Mus musculus.

Annotated activities:
- Slc9a4 acts causally upstream of or within epithelial cell development (results in development of parietal cell) [PMID 15684419]
- Slc9a4 acts causally upstream of or within gastric acid secretion [PMID 15684419]